MNXR131979: peptide deformylase

Reaction: N-Formyl-Nle-Ala-Ser (MNXM168550) + H2O (WATER) = Nle-Ala-Ser (MNXM168699) + formate (MNXM39)
Not balanced or not checked.
Compounds:
- N-Formyl-Nle-Ala-Ser (MNXM168550; sabiorkM:28750)
- H2O (WATER; mnx:WATER), H2O, charge 0, SMILES [H]O[H]
- Nle-Ala-Ser (MNXM168699; sabiorkM:28749)
- formate (MNXM39; chebi:15740), CHO2, charge -1, SMILES [H]C(=O)[O-]
EC numbers: 3.5.1.88 (peptide deformylase)

The same reaction in each source database:
- SABIO-RK 13363: H2O + N-Formyl-Nle-Ala-Ser = Formate + Nle-Ala-Ser
